# mmu-miR-21a-5p

Organism: Mus musculus
Source: miRTarBase
Content: experimentally tested microRNA to target interactions; genes are those of the organism named

Repressed targets with strong evidence (23):
- Cdk6 (cyclin dependent kinase 6): Luciferase reporter assay, qRT-PCR, Western blotting (site AGACUAAGCCCCCAAAUAAGCUG); PMID 32355747
- Eif4e3 (eukaryotic translation initiation factor 4E member 3): Luciferase reporter assay, qRT-PCR; PMID 24891504
- Fasl (Fas ligand): Luciferase reporter assay, Western blot, Northern blot, Reporter assay;Western blot;Other (site GGCUCAUUUGACUGAUAAGCUA); PMID 20404348
- Gt(ROSA)26Sor (gene trap ROSA 26, Philippe Soriano): Immunohistochemistry, Luciferase reporter assay, qRT-PCR, Southern blot (site UCAACAUCAGGACAUAAGCUA); PMID 23238710
- Map2k3 (mitogen-activated protein kinase kinase 3): Luciferase reporter assay (site AUAAGCU); PMID 26996129
- Mmp9 (matrix metallopeptidase 9): Immunohistochemistry, In situ hybridization, qRT-PCR, Western blot (site GUACAGAAAAAAAGUGCUGUUA); PMID 23443810
- Pdcd10 (programmed cell death 10): Luciferase reporter assay, qRT-PCR; PMID 24891504
- Pdcd4 (programmed cell death 4): Luciferase reporter assay, Western blot (site UGUGGGUGUUCUGAUAAGCUA); ELISA, Luciferase reporter assay, QRTPCR, Western blot; Luciferase reporter assay, Western blot, qRT-PCR, Other, ELISA, QRTPCR; PMID 18372920, 25000828, 18508928, 20404348, 21295561, 21273303
- Peli1 (pellino 1): Luciferase reporter assay, Reporter assay;qRT-PCR;Other (site CUGCAUUGUAAGUUUAUAAGCUA, CUGCAUUGUAAGUUUAAAACCUU); Luciferase reporter assay, Other, Reporter assay;qRT-PCR;Other; PMID 20167875, 18508928
- Pten (phosphatase and tensin homolog): Luciferase reporter assay, Western blot (site GUGAGGUUUCCACUGUCUUGCCU); Reporter assay; Luciferase reporter assay, qRT-PCR, Western blot; Luciferase reporter assay, Western blot, Other, Reporter assay, qRT-PCR; Western blot; PMID 19147652, 20167875, 26086742, 27278606, 20432256, 26744142, 25898844
- Rc3h1 (RING CCCH (C3H) domains 1): In situ hybridization, Luciferase reporter assay, Northern blot, qRT-PCR, Western blot; PMID 25697406
- Reck (reversion-inducing-cysteine-rich protein with kazal motifs): Luciferase reporter assay (site GUUUUACAGUUUGAAAUAAGCUA); Luciferase reporter assay, qRT-PCR, Other, Western blot; PMID 18556655, 21295561, 18372920, 18508928, 19043405
- Smad7 (SMAD family member 7): Luciferase reporter assay, Northern blot, QRTPCR, Immunoprecipitation (site GUUUAGACUUUAACCUACGCCA, GUUUAGACUUUAACAUAAGCUA); Luciferase reporter assay, qRT-PCR, Western blot (site GUUUAGAAUUUAACAUAAGCUA); Western blot; PMID 23784029, 26968995, 25898844
- Sod2 (superoxide dismutase 2, mitochondrial): ChIP-seq, qRT-PCR, Western blot; PMID 26222667
- Sorbs2 (sorbin and SH3 domain containing 2): Western blot; PMID 27033308
- Sox5 (SRY (sex determining region Y)-box 5): Luciferase reporter assay, qRT-PCR, Western blot; PMID 27347933
- Spry1 (sprouty RTK signaling antagonist 1): Luciferase reporter assay, Western blot; Luciferase reporter assay, Western blot, Other; PMID 19043405, 20216554, 18508928, 20584986
- Spry2 (sprouty RTK signaling antagonist 2): Luciferase reporter assay, Western blot, Reporter assay;Western blot;Other (site GGAGACCCACATTGCATAAGCT, GGAGACCCACATTGCGACTATA); PMID 18508928
- Spry3 (sprouty RTK signaling antagonist 3): Western blot; Western blot, Other; PMID 19147652, 18508928, 20404348
- Tgfbi (transforming growth factor, beta induced): ELISA, FACS, Luciferase reporter assay, qRT-PCR, Western blot (site UAGCUUAUCAGACUGAUGUUGA); PMID 21494432
- Tnfaip8l2 (tumor necrosis factor, alpha-induced protein 8-like 2): ChIP-seq, Flow, Luciferase reporter assay, qRT-PCR, Western blot (site UUAGCUUCGGUGAGGUGGACUU, UUUCCUUAGGCGAAGUGGACUU); PMID 24577093
- Yod1 (YOD1 deubiquitinase): qRT-PCR, Luciferase reporter assay, Western blot; PMID 24722419
- Yy1 (YY1 transcription factor): Luciferase reporter assay, qRT-PCR; PMID 24891504

Tested and not found to be a functional target (2):
- Pias3 (protein inhibitor of activated STAT 3): Western blot; PMID 22517757
- Tgfbr3 (transforming growth factor, beta receptor III): Luciferase reporter assay, qRT-PCR, Western blot; PMID 22960625

Weak evidence from HITS-CLIP, PMID 21258322 (3):
- Gon7 (GON7 subunit of KEOPS complex)
- Rpp40 (ribonuclease P 40 subunit)
- Moap1 (modulator of apoptosis 1)

Weak evidence from HITS-CLIP, PMID 23142080 (3):
E2f2 Gid4 Tns1

Weak evidence from HITS-CLIP, PMID 23597149 (1):
- Rmnd5a (required for meiotic nuclear division 5 homolog A)

Weak evidence from HITS-CLIP, PMID 25083871 (3):
Cyfip1, Map3k1, Kcnk6
